MNXR164947: reaction in the MetaNetX namespace

Reaction: a [histone H3]-L-lysine-79 + S-adenosyl-L-methionine = a [histone H3] N6-methyl-L-lysine-79 + S-adenosyl-L-homocysteine + H(+)
Mass and charge balanced.
Compounds:
- a [histone H3]-L-lysine-79 (MNXM1089750; metacycM:Histone-H3-K79), C6H13N2O*2, charge 1, SMILES [*]N[C@@H](CCCC[NH3+])C([*])=O
- S-adenosyl-L-methionine (MNXM1363767; chebi:59789), C15H23N6O5S, charge 1, SMILES C[S+](CC[C@H]([NH3+])C(=O)[O-])C[C@H]1O[C@@H](N2C=NC3=C2N=CN=C3N)[C@H](O)[C@@H]1O
- a [histone H3] N6-methyl-L-lysine-79 (MNXM1089751; metacycM:Histone-H3-K79m1), C7H15N2O*2, charge 1, SMILES [*]N[C@@H](CCCC[NH2+]C)C([*])=O
- S-adenosyl-L-homocysteine (MNXM1102167; chebi:57856), C14H20N6O5S, charge 0, SMILES NC1=NC=NC2=C1N=CN2[C@@H]1O[C@H](CSCC[C@H]([NH3+])C(=O)[O-])[C@@H](O)[C@H]1O
- H(+) (MNXM1; mnx:PROTON), H, charge 1, SMILES [H+]

The same reaction in each source database:
- MetaCyc RXN-20602: S-adenosyl-L-methionine + a [histone H3]-L-lysine-79 => S-adenosyl-L-homocysteine + a [histone H3] N6-methyl-L-lysine-79 + H+
